 (BioModels MODEL2408040003): *Dolichol metabolism
Organism: an unnamed organism
4 reactions and 3 genes.

reaction | equation | compartment | EC | gene rule | PMID
Dolichol kinase | Dolichol + CTP -> H + CDP + Dolichyl phosphate | cytosol | 2.7.1.108 | LdBPK_352980 | -
Dolichyl-phosphate D-mannosyltransferase | Dolichyl phosphate [cytosol] + GDP D mannose [cytosol] -> dolichyl-D-mannosyl phosphate [E.R.] + GDP [cytosol] | several | 2.4.1.83 | LdBPK_360240 and LdBPK_150860 | -
Dolichyl-phosphate-mannose--protein mannosyltransferase | dolichyl-D-mannosyl phosphate -> Dolichyl phosphate + H + Mannan | E.R. | 2.4.1.109 | - | -
Boundary reactions, cytosol, both ways: Dolichol.

Genes: LdBPK_352980, LdBPK_360240, LdBPK_150860